Relations of Homo sapiens EDN1 in Comparative Toxicogenomics Database, through Pathway Commons
Pathway Commons computed the links between genes from records about chemicals. Many just mean that two genes share a chemical or a treatment in the cited papers.

EDN1 catalyses a step that precedes the step catalysed by AGT [PMID 11187978, 17666345]; IFNG [PMID 11187978, 28242320, 34352350]; INS [PMID 11187978, 20960276, 26364587]; NOS3 [PMID 11187978, 20562903]; PTH [PMID 15891005, 19429182]; TNF [PMID 11187978, 32613688]; TYMP [PMID 10100047, 11103787]; VDR [PMID 15883634, 16048257, 19429182].
EDN1 changes the state of ALG2 [PMID 18997320, 19429182]; ALOX5 [PMID 7577949, 19429182]; ALPP [PMID 16815919, 19429182]; ANXA5 [PMID 11578147, 16076491, 19429182]; AOC1 [PMID 12072962, 19429182]; BID [PMID 11187978, 15126337, 19284563, 19429182]; CALM1 [PMID 1319997, 2558572, 3144974, 8474027, 12429574, 15143197 and 7 more]; CAPN1 [PMID 19429182, 31398423]; CASP3 [PMID 10100047, 10222263, 11187978, 11570579, 15126337]; CASP7 [PMID 10222263, 11187978]; CASR [PMID 19429182]; CCL5 [PMID 11187978, 13678430]; CDK5R1 [PMID 18242949, 19429182]; CP [PMID 17242517, 19429182]; CXCL10 [PMID 11187978, 13678430]; CXCL8 [PMID 10100047, 11103787]; CYCS [PMID 10222263, 10356289, 10358093, 11187978]; F8 [PMID 11513607, 19429182]; GABBR1 [PMID 15627515, 19429182]; GABBR2 [PMID 15627515, 19429182]; GAST [PMID 9277405, 19429182]; GUCY1A1 [PMID 11187978]; GUCY1B1 [PMID 11187978]; HPRT1 [PMID 11187978, 22303861, 28454271]; IDO1 [PMID 11187978, 16834326].
EDN1 changes the state of IFNG [PMID 11187978, 13678430]; IL10 [PMID 11187978, 13678430]; IL1B [PMID 19429182, 21320518]; IL2 [PMID 19429182, 21320518]; IL5 [PMID 11187978, 13678430]; ITGB1BP2 [PMID 19429182, 23184943]; ITIH1 [PMID 16768462, 19429182]; ITIH2 [PMID 16768462, 19429182]; ITPR1 [PMID 11911850, 20691780, 33408296]; MARCO [PMID 18836211, 19429182]; MGP [PMID 18369157, 19429182]; MMP13; MMP2 [PMID 19429182, 22314268]; MMP3; MMP7; MMP9 [PMID 19429182, 22314268]; MT1A [PMID 10548558, 11187978]; OCLN [PMID 11054866, 19429182]; PARP1 [PMID 10811113, 11187978, 15126337, 16024610]; PCDH19 [PMID 18469813, 19429182]; PRL [PMID 6197504, 19429182]; PRLR [PMID 6197504, 19429182]; PTK2 [PMID 9388267, 9706149, 9755104, 10100047, 10640419, 10811113 and 12 more]; PXN; RYR1 [PMID 15381065, 15628869, 19429182].
EDN1 changes the state of S100A13 [PMID 16766622, 19429182]; S100A2 [PMID 17239974, 19429182]; S100A8 [PMID 17050004, 19429182]; S100A9 [PMID 17050004, 19429182]; SOD1 [PMID 19429182]; SUGT1 [PMID 19429182, 23184943]; TJP1 [PMID 11054866, 19429182]; TK1 [PMID 11187978, 22303861, 28454271]; TNF [PMID 11187978, 13678430]; TNFAIP6 [PMID 16768462, 19429182]; TNNC1 [PMID 18212018, 19429182]; TP53; UMOD [PMID 19429182, 35263610]; WNT5A [PMID 19429182, 24658506].
EDN1 controls expression of ADRB2 [PMID 22483689]; BCL2; CALCRL; CXADR [PMID 20392896]; CXCL8; EDNRB; ICAM2; IL6; MITF; NPPB; PTGS2; TRPC1; VCAM1.
EDN1 controls production of 1D-myo-inositol 1,4,5-trisphosphate [PMID 1319997, 2558572, 3144974, 8474027, 11911850, 15143197 and 3 more]; nitric oxide [PMID 11187978].
EDN1 has its expression controlled by AGT; CEBPA [PMID 24376792]; CEBPB [PMID 24376792]; CEBPD [PMID 24376792]; CSF2; EP300 [PMID 11278891, 12724418]; F2; GATA4; GPER1 [PMID 19153601]; HOXB13 [PMID 31878059]; NOG [PMID 27188386]; NR1I2 [PMID 21127053]; RARRES2; RELA [PMID 28470405]; SOX2; TGFB1 [PMID 22796455, 30165855]; TNF [PMID 18560533].
EDN1 has its state changed by ABCB1 [PMID 15112361, 20021702]; ABCC4 [PMID 18364470, 23640862]; ADCYAP1 [PMID 19926922, 21795739]; ADCYAP1R1 [PMID 19926922, 21795739]; ADIPOQ [PMID 19081562, 21795739]; AGL [PMID 24376792, 24700805]; AHR [PMID 8738555, 24376792]; AKR1C3 [PMID 14623829, 19010312, 20021702, 20036328, 21795739, 21910479]; AKR1C4 [PMID 21570127, 21795739]; AKR7A2 [PMID 14623829, 20021702, 21910479]; ALB [PMID 11961005, 14623829, 20021702]; ALOX5 [PMID 10698703, 14623829, 20021702]; AOC3 [PMID 14623829, 16081681, 20021702]; APP [PMID 12192006, 14623829, 20021702, 24276282]; ATP7A [PMID 14623829, 20021702, 29058724]; BMP15 [PMID 21795739, 22366471]; BMP2 [PMID 20639315, 21795739, 23313114]; CAT [PMID 7491977, 9825118, 11297530, 11641398, 14623829, 18930813 and 8 more]; CGA [PMID 19501113, 20378682, 20926582, 21795739, 22451503]; CGB3 [PMID 8263139, 16085667, 18191855, 18832102, 19368227, 19541795 and 13 more]; CGB5 [PMID 8263139, 16085667, 18191855, 18832102, 19368227, 19541795 and 13 more]; CGB8 [PMID 8263139, 16085667, 18191855, 18832102, 19368227, 19541795 and 13 more]; COMT [PMID 15288375, 21795739]; CRH [PMID 17170093, 21795739]; CSF2 [PMID 14623829, 20021702, 37871686].
EDN1 has its state changed by CX3CL1 [PMID 18292196, 21795739]; CYP11A1 [PMID 11502818, 15819722, 21795739]; CYP19A1 [PMID 9435150, 16024248, 16030167, 16054388, 16569475, 21259292 and 4 more]; CYP1A1 [PMID 14623829, 20021702, 21795739, 25061110, 31374317]; CYP1A2 [PMID 10939628, 12814970, 14623829, 20021702, 25061110]; CYP1B1 [PMID 10939628, 15479032]; CYP2C19 [PMID 9714305, 21795739]; CYP2C9 [PMID 14623829, 20021702, 25061110]; CYP2D6 [PMID 14623829, 20021702, 25061110]; CYP2E1 [PMID 14623829, 20021702, 25061110]; CYP3A4 [PMID 14623829, 20021702, 25061110]; CYP4A11 [PMID 14623829, 20021702, 25061110]; DCXR [PMID 14623829, 20021702, 28595002]; DEK [PMID 24376792, 28558019]; EPO [PMID 24557580]; ESR1 [PMID 16061840, 21795739, 24376792, 31520823]; ESRRA [PMID 20351196, 21795739]; F2 [PMID 21795739, 22207716]; F2R [PMID 21795739, 22207716]; F2RL3 [PMID 21795739, 22207716]; FAM66C [PMID 24376792, 34418280]; FGF21 [PMID 15902306, 24376792]; FGF8 [PMID 21795739]; FGF9 [PMID 21795739, 22798350, 22872763]; FSHB [PMID 8263139, 17028438, 17099214, 17656051, 18325989, 18511507 and 23 more].
EDN1 has its state changed by G3BP1 [PMID 24376792, 35945655]; GDF9 [PMID 21795739, 22366471]; GNRH1 [PMID 19261682, 21795739]; GPX1 [PMID 8824885, 14623829, 20021702]; GSTA1 [PMID 21795739, 23650189]; GSTA3 [PMID 18426392, 21795739, 23650189]; HMOX1 [PMID 15226216, 15602829, 16462769, 16595661, 21448202, 22688006 and 2 more]; HNF1B [PMID 24376792, 32623698]; HSD17B1 [PMID 16054388, 18855374, 21795739]; HSD17B12 [PMID 16166196, 17280614, 17641292, 21795739]; HSD17B2 [PMID 16054388, 21795739]; HSD17B4 [PMID 16054388, 21795739]; HSD17B7 [PMID 16054388, 21795739]; HSD3B1 [PMID 16054388, 21795739]; HTN3 [PMID 14623829, 18975018, 20021702]; IAPP [PMID 14623829, 20021702, 23793354]; IFNG [PMID 14623829, 20021702, 24518246]; IGF1 [PMID 14623829, 17656051, 19081562, 20021702, 21239528, 21315524 and 9 more]; IGF2 [PMID 21795739, 24055520]; IL13 [PMID 14623829, 20021702, 24518246]; IL1B [PMID 10802230, 14623829, 20021702]; INS [PMID 3511099, 7956951, 8725009, 8895337, 9589670, 11162573 and 23 more]; KCND2 [PMID 24376792, 34418280]; LEP [PMID 19849856, 21795739]; LEPR [PMID 19849856, 21795739].
EDN1 has its state changed by LHB [PMID 8263139, 16740971, 17154301, 19394185, 19617652, 19926922 and 9 more]; LPL [PMID 20628023, 24376792]; MIR23B [PMID 24376792, 34418280]; NAMPT [PMID 21795739, 23315983]; NAT2 [PMID 24376792]; NOG [PMID 20639315, 21795739]; NQO1 [PMID 9343371, 14623829, 15044633, 20021702]; NR0B2 [PMID 22062806, 24376792]; NR1I2 [PMID 24204015, 24376792, 26616219]; NR5A1 [PMID 20045459, 21795739]; NUPR1 [PMID 16822955, 24376792]; PAEP [PMID 15852231, 21795739]; PAPPA [PMID 20130263, 21795739]; PKM [PMID 22574221, 24376792]; POMC [PMID 19489000, 21332028, 21795739]; PON2 [PMID 16185677, 24376792]; POR [PMID 14623829, 20021702, 20561902, 21215309, 25061110, 27558805 and 1 more]; PPARA [PMID 20404010, 24376792]; PPARG [PMID 24376792, 32623698]; PRDX1 [PMID 14623829, 20021702]; PRKCD [PMID 14623829, 20021702, 25523949]; PRL [PMID 2943108, 12650681, 21795739]; PRNP [PMID 14623829, 17112476, 20021702]; RAD50 [PMID 21520325, 21795739]; RBP4 [PMID 24376792, 31228551].
EDN1 has its state changed by RETN [PMID 14671216, 24376792]; RNASEL [PMID 24376792, 24651439]; SGK2 [PMID 24204015, 24376792]; SIRT6 [PMID 14623829, 20021702, 36356655]; SLC22A1 [PMID 19141712, 20021702, 23640862, 24947867]; SLC22A11 [PMID 19079593, 33007874]; SLC22A2 [PMID 19141712, 23640862]; SLC22A3 [PMID 19141712, 23640862]; SLC22A6 [PMID 10939628, 12388633, 16133044, 21244849, 23640862, 25448811 and 1 more]; SLC22A8 [PMID 19079593, 23640862, 29738843, 33007874]; SLC22A9 [PMID 12388633, 16133044]; SLC2A1 [PMID 21265952, 23615963, 24376792]; SLC45A4 [PMID 14623829, 20021702, 29058724]; SLC5A1 [PMID 23927891, 24376792]; SLCO1A2 [PMID 20021702, 24947867]; SLCO1B1 [PMID 19079593, 20021702, 21665049, 24947867]; SLCO1B3 [PMID 20021702, 24947867]; SLCO2A1 [PMID 20021702, 24947867]; SLCO2B1 [PMID 20021702, 24947867]; SLCO5A1 [PMID 20021702, 24947867]; SMAD2 [PMID 21795739]; SMAD3 [PMID 21795739]; SNCA [PMID 14623829, 20021702]; SOD1 [PMID 8824885, 14623829, 20021702]; SOD2 [PMID 10464329, 11297530, 12538496, 14623829, 16162655, 16910777 and 6 more].
EDN1 has its state changed by SULT1E1 [PMID 21795739]; TGFB1 [PMID 18511507, 18635743, 21795739]; TNF [PMID 7534305, 7956951, 9374527, 10802230, 12723939, 14623829 and 9 more]; VEGFA [PMID 14623829, 20021702, 31162603]; VIP [PMID 19926922, 21795739]; YWHAZ [PMID 24376792, 35945655].
EDN1 is affected by (-)-epigallocatechin 3-gallate [PMID 20021702]; 17alpha-ethynylestradiol [PMID 17555576, 20170705, 26865667]; 17beta-estradiol [PMID 12385860, 19153601, 19167446, 19484750, 19943105, 20106945 and 5 more]; 2,2',5,5'-tetrachlorobiphenyl [PMID 36804509]; 2-(2-amino-3-methoxyphenyl)chromen-4-one [PMID 17974986]; 2-tert-butylhydroquinone [PMID 35724838]; 4,4'-dihydroxystilbene [PMID 21554123]; 5-fluorouracil [PMID 1606078, 19098008]; 7,9-dihydro-1H-purine-2,6,8(3H)-trione [PMID 25493383]; 8-bromo-3',5'-cyclic GMP [PMID 29165873]; Anthracyclines [PMID 12193102]; Arsenic Trioxide [PMID 26705709]; Bardoxolone methyl [PMID 35724838]; EC 3.4.15.1 (peptidyl-dipeptidase A) inhibitor [PMID 19079593]; Gingerenone A [PMID 35326237]; Glucose [PMID 16428915, 20691780, 20960276, 24376792, 26891083, 31655124]; ICI 118551 [PMID 22796455]; L-ascorbic acid [PMID 16443354]; L-mimosine [PMID 25469848]; N-acetyl-L-cysteine [PMID 14623829]; N-benzyloxycarbonyl-L-leucyl-L-leucyl-L-leucinal [PMID 18457675]; Nisoldipine [PMID 8742913]; Nutlin-3 [PMID 19098008]; Oxotremorine [PMID 22796455]; Polystyrenes [PMID 25102311].
EDN1 is affected by Resveratrol [PMID 11755377, 14623829, 18234130, 19167446, 20021702, 20878097 and 3 more]; S-(1,2-dichlorovinyl)-L-cysteine [PMID 35811015]; SB 203580 [PMID 18457675, 24376792, 27297870]; Silver [PMID 26014281]; Tenofovir [PMID 23640862]; U0126 [PMID 24376792]; Verapamil [PMID 28942281]; Zinc deficiency [PMID 18593933]; acrolein [PMID 22928487]; actinomycin D [PMID 22483689]; afimoxifene [PMID 19153601]; aflatoxin B1 [PMID 20106945, 21632981, 21641981, 27153756]; agmatine [PMID 35747990]; all-trans-retinoic acid [PMID 15498508, 16443354, 18230668]; alpha-Zearalanol [PMID 16757814]; amlodipine [PMID 11369837]; ampicillin [PMID 21632981]; andrographolide [PMID 27297870, 29165873, 35724838]; anthra[1,9-cd]pyrazol-6(2H)-one [PMID 24376792]; asbestos [PMID 22398240]; atorvastatin [PMID 9637705, 16360360]; belinostat [PMID 26272509, 27188386]; benzo[a]pyrene [PMID 16269432, 20106945, 21569818, 21632981, 21871943, 22316170 and 2 more]; benzo[a]pyrene diol epoxide I [PMID 20382639, 26238291]; bezafibrate [PMID 11330878].
EDN1 is affected by bilirubin IXalpha [PMID 27297870]; bis(2-chloroethyl) sulfide [PMID 25102026]; bisphenol A [PMID 20170705, 27745655, 29275510, 29718440, 30816183, 30951980 and 3 more]; bosentan [PMID 10961375, 15063187, 22483689, 22796455]; cadmium atom [PMID 21120746]; cadmium dichloride [PMID 18560533]; caesium chloride [PMID 22928487]; calcitriol [PMID 16002434, 21592394]; carvedilol [PMID 9500873, 11078433, 16428915, 18840580, 18971572]; chetomin [PMID 21926265]; chrysin [PMID 18457675]; cicaprost [PMID 12391278]; cisplatin [PMID 21674241]; cobalt dichloride [PMID 10939628, 11078357, 11078377, 15948191, 19320972, 25469848 and 2 more]; cocaine [PMID 9714087, 11948058, 17420087, 18813882]; coenzyme Q10 [PMID 23640862]; colforsin daropate hydrochloride [PMID 25194819]; copper(II) sulfate [PMID 19549813]; corticosteroid hormone [PMID 11326888]; coumestrol [PMID 19167446]; crocidolite asbestos [PMID 25351596, 29523930]; cyclophosphamide [PMID 17562616, 18548196]; cyclosporin A [PMID 27989131]; cylindrospermopsin [PMID 24921660]; dexamethasone [PMID 12206003].
EDN1 is affected by diallyl disulfide [PMID 36758788]; dibenziodolium [PMID 20691780]; dibenzo[a,l]pyrene [PMID 31255691]; dimethylarsinous acid [PMID 23876855]; dioxygen [PMID 10939628, 14508066, 17968679, 18001528, 20042640, 21926265 and 5 more]; dorsomorphin [PMID 27188386]; doxorubicin [PMID 7665224, 7969316, 11589785, 17974986, 18321777]; dydrogesterone [PMID 12385860]; enalaprilat dihydrate [PMID 19079593]; endocannabinoid [PMID 30102254]; entinostat [PMID 26272509, 27188386]; formaldehyde [PMID 17938736, 27664576]; fulvestrant [PMID 19943105]; geldanamycin [PMID 26705709]; gemcitabine [PMID 20531411]; genistein [PMID 10939628, 26865667]; glycoursodeoxycholic acid [PMID 15556138]; heparin [PMID 7509996, 8408661]; hexadecanoic acid [PMID 16895544, 35747990]; homocysteine [PMID 16757814]; hydrogen peroxide [PMID 11755377, 12414654, 14623829, 18234130, 20021702, 20044591 and 1 more]; hydroquinone [PMID 31256213]; indometacin [PMID 16133044, 16984733]; iron(III) citrate [PMID 29959986]; isosorbide dinitrate [PMID 15719745].
EDN1 is affected by ivermectin [PMID 28942281]; lamivudine [PMID 23640862]; leukotriene C4 [PMID 11372388]; levamisole [PMID 11139434]; linalool [PMID 19922762]; linoleic acid [PMID 16895544]; lipopolysaccharide [PMID 21355878, 26694894, 35811015]; lisinopril dihydrate [PMID 19079593]; losartan [PMID 11369837, 16191423, 17666345]; malathion [PMID 37047231]; melphalan [PMID 18548196]; menadione [PMID 12414654, 20044591, 23410634]; mercury dibromide [PMID 27188386]; methotrexate [PMID 21678067]; methylisothiazolinone [PMID 31629900]; methylmercury chloride [PMID 28001369, 31878059]; mevalonic acid [PMID 11009568, 18390205]; nebivolol [PMID 11078433]; nickel atom [PMID 25583101]; nickel sulfate [PMID 22714537]; nitric oxide [PMID 7828305, 11509453, 15838368, 20929026]; nitroglycerin [PMID 11751199, 12206003]; ochratoxin A [PMID 30559759]; octadecanoic acid [PMID 16895544]; oleic acid [PMID 16895544].
EDN1 is affected by olodaterol [PMID 22483689, 22796455]; ouabain [PMID 28795476]; ozone [PMID 16081523, 16716893, 16741034, 17662977, 20980218, 27206323]; panobinostat [PMID 26272509, 27188386]; phenethyl caffeate [PMID 21926265]; phenethyl isothiocyanate [PMID 26678675]; phenobarbital [PMID 19084549]; phenylephrine; phenylmercury acetate [PMID 27188386]; potassium chromate [PMID 22714537]; pravastatin [PMID 12105140, 19812503]; progesterone [PMID 21795739]; propofol [PMID 9138053]; quartz [PMID 27917503]; quercetin [PMID 11755377, 18234130, 20021702, 21632981]; quinapril hydrochloride [PMID 12149661, 12425201]; reactive oxygen species [PMID 11603923]; rebaudioside A [PMID 31655124]; rifampicin [PMID 21127053]; rotenone [PMID 22928487, 36586010]; sildenafil citrate [PMID 18818482]; silicon dioxide [PMID 19073995, 25351596, 25895662, 33720480]; simvastatin [PMID 9637705, 11009568, 16375908, 18390205, 19099753, 20369390 and 1 more]; sodium arsenite [PMID 28470405, 34032870]; sodium dodecyl sulfate [PMID 31734321].
EDN1 is affected by steviol [PMID 31655124]; stevioside [PMID 31655124]; streptozocin [PMID 20691780]; sunitinib [PMID 31533062]; tamibarotene [PMID 15498508]; tamoxifen [PMID 19943105]; temozolomide [PMID 31758290]; tert-butyl hydroperoxide [PMID 12414654, 23410634]; testosterone [PMID 21592394]; tetracosanoic acid [PMID 16895544]; theophylline [PMID 10374451]; tiotropium bromide [PMID 22796455]; triadimefon [PMID 26705709]; trichostatin A [PMID 24935251, 26272509, 26705709, 27188386]; triclosan [PMID 30510588]; troglitazone [PMID 17666345]; tyrphostin AG 1478 [PMID 17974986]; urethane [PMID 28818685]; ursodeoxycholic acid [PMID 15556138]; valproic acid [PMID 17292431, 23179753, 24383497, 24935251, 25979313, 26705709 and 1 more]; vanadyl sulfate [PMID 16330358]; zafirlukast [PMID 11372388, 12781059]; zidovudine [PMID 23640862]; zoledronic acid [PMID 24714768].
EDN1 is in a complex with ARNT; CEBPA; CEBPB; CEBPD; EDNRA [PMID 7509919]; HIF1A.